Caption: The activity change and interaction of key molecular targets downstream of oxidative stress induced by maternal diabetes. Maternal diabetes-induced oxidative stress activates ASK1 signaling pathway through dissociation with Trx and then phosphorylation. Activated ASK1 further activates JNK1/2 by phosphorylation, resulting in mitochondrial dysfunction and ER stress. Activated ASK1/JNK1/2 stimulates FoxO3a nucleus translocation and subsequent TRADD expression, caspase 8 activation, which induces apoptosis and diabetic embryopathy. AKT pathway may inactivate FoxO3a function by phosphorylation. Oxidative stress inhibits AKT activity by dephosphorylation, which will increase levels of dephosphorylated and activated FoxO3a to translocate to nucleus as transcription factor inducing TRADD over-expression. Thus, the transcription factor FoxO3a is key mechanism of diabetic embryopathy induced by oxidative stress. mitochondrial dysfunction and apoptosis. : dephosphorylation; : phosphorylation; ⇩: downregulated; ⇧: upregulated.
Paper: Advances in revealing the molecular targets downstream of oxidative stress-induced pro-apoptotic kinase signaling in diabetic embryopathy. Fang Wang, et al. Am J Obstet Gynecol. ;213(2):125-134. PMC4500754, Figure 5
Pathway figure: Activity change and interaction of key molecular targets downstream of oxidative stress induced by maternal diabetes
